Pyridoxal Phosphate
Rattus norvegicus, Comparative Toxicogenomics Database, MeSH D011732

Pyridoxal Phosphate results in decreased activity of protein:
- Gad1, Pdxk (PMID 7463050)

Pyridoxal Phosphate results in decreased secretion of protein:
- Gh1, Prl (PMID 16690808)

Pyridoxal Phosphate results in decreased expression of protein:
- Bcl2 (PMID 16690808)

Interactions in context:
- Pyridoxal Phosphate inhibits the reaction [Acetaldehyde results in increased expression of FN1 mRNA] (PMID 8151099)
- Pyridoxal Phosphate inhibits the reaction [Ethanol results in decreased activity of PPARA protein] (PMID 11022051)

Effects on cell and tissue processes:
- Pyridoxal Phosphate results in increased apoptotic process, in Pituitary Gland, Cell Line, Tumor (PMID 16690808)
- Pyridoxal Phosphate affects cell cycle, in Pituitary Gland, Cell Line, Tumor (PMID 16690808)
- Pyridoxal Phosphate results in decreased cell population proliferation, in Pituitary Gland, Cell Line, Tumor (PMID 16690808)
